SynGO synapse annotation of Vac14
GO-CAM causal activity model. Organism: Mus musculus.
Rationale: Fig 3A-B: mEPSCs from Vac14-/- neurons displayed a significant increase (24±6%) in amplitude relative to wild-type mEPSCs. Fig S8: Western Blot analysis shows that the total GluA2 between wild-type and Vac14-/- neurons was similar. To test if the level of GluA2 at the cell surface was different, intact cultured neurons were incubated with an antibody against an extracellular epitope of GluA2 (Mouse IgG2a, MAB397; Chemicon), followed by fixation and incubation with a fluorescent secondary antibody under non-permeabilizing conditions. Surface GluA2 puncta were quantified using immunofluorescence microscopy. Fig6A-B: In Vac14-/- neurons, the average and median surface GluA2 intensities were 34 and 17% higher, respectively, relative to wild-type neurons. Fig 6C-D: The ratio of surface to total GluA2 was increased in Vac14-/- dendrites, relative to wild type. Fig7A: To measure the rate of endocytosis of AMPA receptors, live labelling of surface GluA2 with anti-GluA2 antibody and stimulated endocytosis via the addition of NMDA was performed. After 10 min, surface-bound GluA2 antibodies were stripped by a brief wash in low pH solution, such that only internalized GluA2 antibodies were detected after fixation and permeabilization. Leupeptin was present throughout to prevent lysosomal degradation. Fig7B-E: The number of internalized GluA2 puncta was decreased by 30% in dendrites in Vac14-/- neurons. Total levels of internalized GluA2 puncta in the soma and dendrites were reduced to 71 and 56%, respectively, compared to wild type. Fig S9: To determine whether internalized GluA2 still enters the degradation pathway in Vac14-/- neurons, the proportion of internalized GluA2 puncta that colocalized with the late endosomal and lysosomal marker LAMP1 was measured. Though fewer internalized GluA2 puncta were observed in Vac14-/- neurons, a similar proportion exhibited colocalization with LAMP1 (27% in wild type versus 26% in Vac14-/-) suggesting that the transport of AMPA receptors late in the endocytic pathway is normal in Vac14-/- neurons. Fig 8A-E:To test whether the reduction in internalized puncta was due to enhanced recycling back to the surface, rate of internalization and recycling of pHluorin-GluA1 following NMDA stimulation were measured. The magnitude of NMDA-dependent internalization of GluA1 was diminished in Vac14-/- neurons suggesting reduced receptor endocytosis in these neurons. Fig 8F: To measure the rate of recycling, the time point after NMDA stimulation at which fluorescence intensity recovered to 50% of the pre-NMDA baseline was calculated. Whereas GluA1 internalization was reduced in Vac14-/- neurons, no difference was observed in the rate of recycling relative to wild type suggesting that the initial steps in AMPA receptor endocytosis, rather than post-endocytic sorting, represent the most prominent trafficking defect accompanying loss of VAC14.. Experimental description: No information on species of mice used for the hippocampal VAC14 -/- cultures can be retrieved.

Annotated activities:
1. activity of Vac14 [cell-based assay, confocal microscopy, immunodetection assay, knockout, patch-clamp recording: PMID 22842785]
   part of: regulation of postsynaptic neurotransmitter receptor internalization (occurs in hippocampal formation) [PMID 22842785]

Gene products: Vac14